PI3K/AKT/mTOR signaling pathway mediates cell growth regulation
Developments in the study of the role of lactate metabolism in the genesis and progression of thyroid cancer. Lei Shi, et al. Front Cell Dev Biol. 2025;13(NA). PMC12411480, F2

PI3K/AKT/mTOR signaling pathway mediates cell growth regulation. Cell surface receptor tyrosine kinases (RTKs) bind to ligands, dimerize, and activate their kinase domains, which in turn phosphorylate themselves. pI3K is recruited to the cell membrane and binds to phosphorylated RTKs via its SH2 structural domain, which converts PIP2 to PIP3. PIP3 recruits AKT and PDK1 to the cell membrane via its PH structural domain, and PDK1 phosphorylates AKT at Thr308 while mTORC2 phosphorylates AKT at Ser473. PIP3 recruits AKT and PDK1 to the cell membrane through its PH domain. PDK1 phosphorylates the Thr308 site of AKT, while mTORC2 phosphorylates the Ser473 site of AKT, fully activating AKT. activated AKT phosphorylates the TSC1/TSC2 complex, which deregulates mTORC1 and releases mTORC1. mTORC1 promotes protein synthesis and cell growth by phosphorylating S6K1 and 4E-BP1. pTEN converts PIP2 to PIP3 by translating PIP3 back to PIP1. PTEN negatively regulates this pathway by converting PIP3 back to PIP2

Text mining of the figure suggests these Homo sapiens genes: PTEN, TSC1, TSC2
